Organism: Homo sapiens
Source: UbiBrowser, known E3 ligase substrates

Substrates (10):
- UL9: PMID 22199232
- BACE1 (beta-secretase 1): PMID 20854419
- ITGB1 (integrin subunit beta 1): PMID 16275327
- NDOR1 (NADPH dependent diflavin oxidoreductase 1): PMID 24658274
- STUB1 (STIP1 homology and U-box containing protein 1): PMID 16682404
- GRIN1 (glutamate ionotropic receptor NMDA type subunit 1): PMID 22199232
- SIRPA (signal regulatory protein alpha): PMID 24658274
- FBN1 (fibrillin 1): PMID 32984335
- AHSG (alpha 2-HS glycoprotein): PMID 12140560
- GJB2 (gap junction protein beta 2): PMID 24658274

E3 family: Other
E3 ubiquitin ligase: FBXO2 (F-box protein 2)
